MNXR189418: 4-methoxybenzoate monooxygenase (O-demethylating)

Reaction: AH2 + 4-methoxybenzoate + O2 = formaldehyde + 4-hydroxybenzoate + A + H2O
Not balanced or not checked.
Compounds:
- AH2 (MNXM1105763; chebi:17499), H4*, charge 0, SMILES [H][*]([H])([H])[H]
- 4-methoxybenzoate (MNXM3183; chebi:16639), C8H7O3, charge -1, SMILES COC1=CC=C(C(=O)[O-])C=C1
- O2 (MNXM735438; chebi:15379), O2, charge 0, SMILES O=O
- formaldehyde (MNXM1364673; chebi:16842), CH2O, charge 0, SMILES [H]C([H])=O
- 4-hydroxybenzoate (MNXM164; chebi:17879), C7H5O3, charge -1, SMILES O=C([O-])C1=CC=C(O)C=C1
- A (MNXM35; chebi:13193), H4*, charge 0, SMILES [H][*]([H])([H])[H]
- H2O (WATER; mnx:WATER), H2O, charge 0, SMILES [H]O[H]
EC numbers: 1.14.99.15 (4-methoxybenzoate monooxygenase (O-demethylating))

The same reaction in each source database:
- Rhea 18613: 4-methoxybenzoate + AH2 + O2 = 4-hydroxybenzoate + formaldehyde + A + H2O
